Organism: Bos taurus
Type: enzyme
Specific function: Proposed scaffold protein that is implicated in diverse physiological processes and whose function may be in part linked to its ability to regulate ubiquitination of specific cellular proteins. Can modulate activity of cullin-RING E3 ubiquitin ligase (CRL) complexes by displacing CAND1; in vitro promotes CRL E3 activity and dissociates CAND1 from CUL1 and CUL2. Promotes ubiquitination of NF-kappa-B subunit RELA and its subsequent proteasomal degradation. Down-regulates NF-kappa-B activity. Involved in the regulation of membrane expression and ubiquitination of SLC12A2. Modulates Na(+) transport in epithelial cells by regulation of apical cell surface expression of amiloride-sensitive sodium channel (ENaC) subunits and by promoting their ubiquitination presumably involving NEDD4L. Promotes the localization of SCNN1D to recycling endosomes. Promotes CFTR cell surface expression through regulation of its ubiquitination. Down-regulates SOD1 activity by interfering with its homodimerization. Plays a role in copper ion homeostasis. Involved in copper-dependent ATP7A trafficking between the trans-Golgi network and vesicles in the cell periphery; the function is proposed to depend on its association within the CCC complex and cooperation with the WASH complex on early endosomes. Can bind one copper ion per monomer. May function to facilitate biliary copper excretion within hepatocytes. Binds to phosphatidylinositol 4,5-bisphosphate (PtdIns(4,5)P2). Involved in the regulation of HIF1A-mediated transcription; competes with ARNT/Hif-1-beta for binding to HIF1A resulting in decreased DNA binding and impaired transcriptional activation by HIF-1. Negatively regulates neuroblastoma G1/S phase cell cycle progression and cell proliferation by stimulating ubiquitination of NF-kappa-B subunit RELA and NF-kappa-B degradation in a FAM107A- and actin-dependent manner.

Associated metabolites
Copper

Protein: COMM domain-containing protein 1 (gene COMMD1, UniProt Q2M2T5, BMDBP01924)